Transport Outer Membrane in Escherichia coli KO11FL
Subsystem of iEKO11_1354, a genome-scale metabolic model of Escherichia coli KO11FL. It holds 1 reaction and 5 genes.

1. Salmochelin S4 Fe III transport via ton system extracellular (SALCHS4FEtonex)
   H+ [periplasm] + Salmochelin-S4-Fe-III [extracellular space] → H+ [cytosol] + Salmochelin-S4-Fe-III [periplasm]
   Genes: (EKO11_3282 or EKO11_1599) and (EKO11_2599 and EKO11_0710 and EKO11_0709)
   MetaNetX MNXR104258